Peculiar structure of the juxtanuclear actin network
Adenovirus E4orf4 Hijacks Rho GTPase-dependent Actin Dynamics to Kill Cells: A Role for Endosome-associated Actin Assembly. Amélie Robert, et al. Mol Biol Cell. 2006 Jul;17(7):3329-3344. PMC1483059, F10

Working models. (A) Three-dimensional representation of the peculiar structure of the juxtanuclear actin network, showing the spatial contributions of Rho proteins to E4orf4-induced actin dynamics (see Discussion for details). We speculate that the nucleation of actin comets at the surface of endosomes (dark gray circles) drives their recruitment to the juxtanuclear region where they provide a localized input of microfilaments and actin modifiers for assembly of the contractile ring. (B) E4orf4 hijacks Rho GTPases signaling to kill cells in a way that requires interaction with Src-family kinases. Potential mechanisms include the activation of RhoGEFs and/or inhibition of RhoGAPs through Src-mediated phosphorylation. We propose that E4orf4-induced actin dynamics lead to severe perturbations of vesicular traffic and organelle-based membrane dynamics, which trigger the activation of an endo-lysosomal–based caspase-independent death pathway.

Automatic matches of the figure's words to Homo sapiens gene names (unchecked): RHOA, RAC1, SRC, CDC42
